CGS 27023A
Homo sapiens, Comparative Toxicogenomics Database, MeSH C097658

CGS 27023A affects the activity of protein:
- MMP14, MMP16, MMP2, MMP8, MMP9 (PMID 22017477)
